Organism: Streptococcus thermophilus (strain ATCC BAA-250 / LMG 18311)

Sub-pathway: CoA from (R)-pantothenate
Step 1 of 5: Pantothenate kinase, gene coaA (stu0799), UniProt Q5M4T8, EC 2.7.1.33
  (R)-pantothenate + ATP = (R)-4'-phosphopantothenate + ADP + H(+) [RHEA:16373]
  Location: Cytoplasm
  Evidence for the pathway: by sequence model
Step 5 of 5: Dephospho-CoA kinase, gene coaE (stu0621), UniProt Q5M575, EC 2.7.1.24
  3'-dephospho-CoA + ATP = ADP + CoA + H(+) [RHEA:18245]
  Location: Cytoplasm
  Evidence for the pathway: by sequence model

Pathway: coenzyme A biosynthesis (cofactor biosynthesis) in Streptococcus thermophilus (strain ATCC BAA-250 / LMG 18311).
